Retinaldehyde
Bos taurus, Comparative Toxicogenomics Database, MeSH D012172

Retinaldehyde binds to protein:
- NHERF1 (PMID 16553463)
- RHO (PMID 17109408)

Retinaldehyde analog results in decreased activity of protein mutant form:
- RHO (PMID 8120004)
